EC 3.2.1.18: exo-alpha-sialidase (BRENDA) (part 13 of 21)
Reaction: colominic acid + H2O = sialic acid + lactose

kcat/KM:
- 0.031 mM-1 s-1 for 4-methylumbelliferyl alpha-D-N-acetylneuraminic acid (mutant enzyme H275Y/S247N, at 37°C, pH not specified in the publication); influenza A virus H1N1 [Pokorna 2018]
- 0.035 mM-1 s-1 for 4-methylumbelliferyl alpha-D-N-acetylneuraminic acid (mutant enzyme H275Y/I223V, at 37°C, pH not specified in the publication); influenza A virus H1N1 [Pokorna 2018]
- 0.048 mM-1 s-1 for 4-methylumbelliferyl alpha-D-N-acetylneuraminic acid (mutant enzyme H275Y, at 37°C, pH not specified in the publication); influenza A virus H1N1 [Pokorna 2018]
- 0.16 mM-1 s-1 for 4-methylumbelliferyl alpha-D-N-acetylneuraminic acid (mutant enzyme S247N, at 37°C, pH not specified in the publication); influenza A virus H1N1 [Pokorna 2018]
- 0.51 mM-1 s-1 for 4-methylumbelliferyl alpha-D-N-acetylneuraminic acid (mutant enzyme I223V, at 37°C, pH not specified in the publication); influenza A virus H1N1 [Pokorna 2018]
- 0.82 mM-1 s-1 for 4-methylumbelliferyl alpha-D-N-acetylneuraminic acid (wild type enzyme, at 37°C, pH not specified in the publication); influenza A virus H1N1 [Pokorna 2018]
- 1025 mM-1 s-1 for 4-methylumbelliferyl alpha-D-N-acetylneuraminic acid (at pH 5.5 and 37°C); influenza A virus H1N1 [Prevato 2015]
- 11600 mM-1 s-1 for 4-methylumbelliferyl alpha-2-oxo-3-deoxynononic acid (mutant enzyme D84A, pH 5.2, 16 mM sodium tartrate, at 37°C); Aspergillus fumigatus [Yeung 2013]
- 144 mM-1 s-1 for 4-methylumbelliferyl D-N-acetylneuraminyl-alpha-(2->3)-D-galactopyranoside (pH 3.5, 37°C); Aspergillus fumigatus [Warwas 2010]
- 14500 mM-1 s-1 for 4-methylumbelliferyl alpha-D-N-acetylneuraminic acid (mutant enzyme Y358H, pH 5.2, 16 mM sodium tartrate, at 37°C); Aspergillus fumigatus [Yeung 2013]
- 1620 mM-1 s-1 for 8-fluoromethylumbelliferyl alpha-2-oxo-3-deoxy-D-glycero-D-galacto-nononylgalactopyranoside (mutant enzyme R71L, pH 5.2, 16 mM sodium tartrate, at 37°C); Aspergillus fumigatus [Yeung 2013]
- 1679 mM-1 s-1 for 4-methylumbelliferyl alpha-D-N-acetylneuraminic acid (at pH 5.5 and 37°C); influenza A virus H5N1 [Prevato 2015]
- 19000 mM-1 s-1 for 4-methylumbelliferyl alpha-D-N-acetylneuraminic acid (mutant enzyme D84A, pH 5.2, 16 mM sodium tartrate, at 37°C); Aspergillus fumigatus [Yeung 2013]
- 200 mM-1 s-1 for 8-fluoromethylumbelliferyl alpha-2-oxo-3-deoxy-D-glycero-D-galacto-nononylgalactopyranoside (mutant enzyme D84A, pH 5.2, 16 mM sodium tartrate, at 37°C); Aspergillus fumigatus [Yeung 2013]
- 213.3 mM-1 s-1 for sialyl-alpha-2,3-lactose (pH 7.0 and 37°C); Bacteroides thetaiotaomicron [Park 2013]
- 22300 mM-1 s-1 for 4-methylumbelliferyl alpha-D-N-acetylneuraminic acid (pH 3.5, 37°C); Aspergillus fumigatus [Warwas 2010]
- 26800 mM-1 s-1 for 4-methylumbelliferyl alpha-2-oxo-3-deoxynononic acid (mutant enzyme Y358H, pH 5.2, 16 mM sodium tartrate, at 37°C); Aspergillus fumigatus [Yeung 2013]
- 328.6 mM-1 s-1 for sialyl-alpha-2,6-lactose (pH 7.0 and 37°C); Bacteroides thetaiotaomicron [Park 2013]
- 330 mM-1 s-1 for 4-methylumbelliferyl alpha-2-oxo-3-deoxynononic acid (mutant enzyme R71L, pH 5.2, 16 mM sodium tartrate, at 37°C); Aspergillus fumigatus [Yeung 2013]
- 438 mM-1 s-1 for sialic acid (at pH 6.5 and 50°C); Bacteroides fragilis [Guo 2018]
- 47700 mM-1 s-1 for 4-methylumbelliferyl alpha-2-oxo-3-deoxynononic acid (wild type enzyme, pH 5.2, 16 mM sodium tartrate, at 37°C); Aspergillus fumigatus [Yeung 2013]
- 4857.3 mM-1 s-1 for 4-methylumbelliferyl N-acetyl-alpha-D-neuraminic acid (at pH 6.5 and 50°C); Bacteroides fragilis [Guo 2018]
- 53500 mM-1 s-1 for 4-methylumbelliferyl alpha-D-N-acetylneuraminic acid (wild type enzyme, pH 5.2, 16 mM sodium tartrate, at 37°C); Aspergillus fumigatus [Yeung 2013]
- 541.2 mM-1 s-1 for colominic acid (pH 7.0 and 37°C); Bacteroides thetaiotaomicron [Park 2013]
- 729.2 mM-1 s-1 for 4-nitrophenyl alpha-D-N-acetylneuraminic acid (pH 7.0 and 37°C); Bacteroides thetaiotaomicron [Park 2013]
- 74200 mM-1 s-1 for 4-methylumbelliferyl alpha-D-N-acetylneuraminic acid (mutant enzyme R71L, pH 5.2, 16 mM sodium tartrate, at 37°C); Aspergillus fumigatus [Yeung 2013]
- 8 mM-1 s-1 for 8-fluoromethylumbelliferyl alpha-2-oxo-3-deoxy-D-glycero-D-galacto-nononylgalactopyranoside (wild type enzyme, pH 5.2, 16 mM sodium tartrate, at 37°C); Aspergillus fumigatus [Yeung 2013]
- 8900 mM-1 s-1 for 8-fluoromethylumbelliferyl alpha-2-oxo-3-deoxy-D-glycero-D-galacto-nononylgalactopyranoside (mutant enzyme Y358H, pH 5.2, 16 mM sodium tartrate, at 37°C); Aspergillus fumigatus [Yeung 2013]
- 916.9 mM-1 s-1 for 4-methylumbelliferyl alpha-D-N-acetylneuraminic acid (pH 7.0 and 37°C); Bacteroides thetaiotaomicron [Park 2013]

Specific activity:
- activities of diverse mutants, overview; Avian orthoavulavirus 1 [Ferreira 2004]
- activity of different strains in presence or absence of divalent cations, overview; influenza A virus [Johansson 2003]
- quantification by RT-PCR; Mus musculus, Homo sapiens [Wang 2004]
- sialidase isoenzyme NA1; Glutamicibacter nicotianae [Abrashev 2005]
- sialidase isoenzyme NA2; Glutamicibacter nicotianae [Abrashev 2005]
- substrate specificity; Pasteurella multocida [Mizan 2000]
- 0.00012 µmol/min/mg (purified recombinant enzyme, substrate 4-methylumbelliferyl D-N-acetylneuraminyl-alpha-(2->3)-D-galactopyranoside, pH 3.5, 37°C); Aspergillus fumigatus [Warwas 2010]
- 0.0005 µmol/min/mg (leukocytes); Homo sapiens [Schauer 1989]
- 0.001 µmol/min/mg; Trypanosoma cruzi [Harth 1987]
- 0.0014 µmol/min/mg; Asterias rubens [Schauer 1989]
- 0.0024 µmol/min/mg (liver); Homo sapiens [Schauer 1989]
- 0.00495 µmol/min/mg (with 4-nitrophenyl acetate as substrate, at pH 5.0 and 37°C); Bifidobacterium bifidum [Ashida 2018]
- 0.014 µmol/min/mg; Sus scrofa [Tuppy 1968]
- 0.04 µmol/min/mg; Homo sapiens [Schauer 1984b]
- 0.0409 µmol/min/mg (purified recombinant enzyme, substrate 4-methylumbelliferyl alpha-D-N-acetylneuraminic acid, pH 3.5, 37°C); Aspergillus fumigatus [Warwas 2010]
- 0.11 µmol/min/mg; Bos taurus [Verheijen 1982]
- 0.12 µmol/min/mg; Sus scrofa [Kobayashi 2000]
- 0.123 µmol/min/mg (purified recombinant mutant); Human respirovirus 1 [Wang 2001]
- 0.15 µmol/min/mg; Bacteroides fragilis [von Nicolai 1983]
- 0.15 µmol/min/mg (purified enzyme, substrate alpha-(2-6)-sialyllactose); influenza A virus [de Barros 2003]
- 0.23 µmol/min/mg; Corynebacterium ulcerans [Vertiev 1981]
- 0.36 µmol/min/mg; Streptococcus oralis [Byers 2000]
- 0.37 µmol/min/mg; Oryctolagus cuniculus [Srivastava 1977]
- 0.43 µmol/min/mg; Bifidobacterium longum subsp. infantis [von Nicolai 1981]
- 0.7 µmol/min/mg; Clostridium tertium [Grobe 1998]
- 0.999 µmol/min/mg (purified recombinant enzyme); Cricetulus griseus [Burg 2001]
- 1.03 µmol/min/mg (A99, small sialidase); Clostridium perfringens [Roggentin 1995]
- 1.9 µmol/min/mg (purified recombinant enzyme); Pasteurella multocida [Mizan 2000]
- 10.1 µmol/min/mg; Cricetulus griseus [Warner 1993]
- 100.9 µmol/min/mg (with sialyl-alpha-2,6-lactose as substrate, pH 7.0 and 37°C); Bacteroides thetaiotaomicron [Park 2013]
- 11.58 µmol/min/mg (purified enzyme, substrate 2-(4-methylumbelliferyl)-alpha-D-N-acetylneuraminic acid); influenza A virus [de Barros 2003]
- 110 µmol/min/mg; Arthrobacter sp. [Wang 1978]
- 153 µmol/min/mg; Clostridium perfringens [Cassidy 1966]
- 165 µmol/min/mg (intralysosomal); Rattus norvegicus [Miyagi 1984]
- 17.2 µmol/min/mg (purified enzyme); Patiria pectinifera [Iriyama 2000]
- 174 µmol/min/mg (purified enzyme); Trypanosoma evansi [Nok 2003b]
- 18.2 µmol/min/mg (with alpha1-acid glycoprotein as substrate, pH 7.0 and 37°C); Bacteroides thetaiotaomicron [Park 2013]
- 2.13 µmol/min/mg (purified enzyme, substrate alpha-(2-3)-sialyllactose); influenza A virus [de Barros 2003]
- 20 µmol/min/mg; Triatoma infestans [Amino 1998]
- 231 µmol/min/mg; Streptococcus pneumoniae [Tanenbaum 1970]
- 24.4 µmol/min/mg; Clostridium chauvoei [Heuermann 1991]
- 2860 µmol/min/mg; Macrobdella sp. [Chou 1994]
- 295 µmol/min/mg; Clostridium perfringens [Bouwstra 1987]
- 3.9 µmol/min/mg; Salmonella enterica subsp. enterica serovar Typhimurium str. LT2 [Hoyer 1991]
- 3.9 µmol/min/mg (cytosolic); Rattus norvegicus [Miyagi 1984]
- 308 µmol/min/mg; Rattus norvegicus [Miyagi 1986]
- 31 µmol/min/mg; Trypanosoma vivax [Buratai 2006]
- 31.02 µmol/min/mg; Trypanosoma vivax [Buratai 2006]
- 314 µmol/min/mg (recombinant head domain, pH 6.5, 37°C); unidentified influenza virus [Yongkiettrakul 2009]
- 341.8 µmol/min/mg; Streptococcus pneumoniae [Stahl 1972]
- 35 µmol/min/mg (with fetuin as substrate, pH 7.0 and 37°C); Bacteroides thetaiotaomicron [Park 2013]
- 37 µmol/min/mg (neuraminidase I); Paenarthrobacter ureafaciens [Uchida 1977]
- 378 µmol/min/mg (wild-type, pH 6.5, 37°C); unidentified influenza virus [Yongkiettrakul 2009]
- 390 µmol/min/mg (A99, large sialidase); Clostridium perfringens [Roggentin 1995]
- 4.05 µmol/min/mg (purified enzyme); Entamoeba histolytica [Nok 2003a]
- 5.38 µmol/min/mg; Trypanosoma brucei [Engstler 1992]
- 570 µmol/min/mg (DSM 756, large sialidase); Clostridium perfringens [Roggentin 1995]
- 59.4 µmol/min/mg; Bos taurus [Gatt 1969]
- 615 µmol/min/mg (sialyllactose as substrate); Clostridium perfringens [Nees 1975]
- 62.7 µmol/min/mg; Bacteroides fragilis [Tanaka 1992]
- 63.6 µmol/min/mg (neuraminidase II); Paenarthrobacter ureafaciens [Uchida 1977]
- 64.1 µmol/min/mg (with colominic acid as substrate, pH 7.0 and 37°C); Bacteroides thetaiotaomicron [Park 2013]
- 680 µmol/min/mg; Actinomyces viscosus [Teufel 1989]
- 740 µmol/min/mg (A99, small sialidase, cloned); Clostridium perfringens [Roggentin 1995]
- 8.6 µmol/min/mg (with transferrin as substrate, pH 7.0 and 37°C); Bacteroides thetaiotaomicron [Park 2013]
- 97.7 µmol/min/mg (with sialyl-alpha-2,3-lactose as substrate, pH 7.0 and 37°C); Bacteroides thetaiotaomicron [Park 2013]

Function:
- low-glycosylation in och1-defective Pichia pastoris enhances the immunogenicity of recombinant neuraminidase and elicits similar antibody titers with less antigen when compared with hyper- and non-glycosylated neuraminidases after vaccination of mice; influenza A virus [Yang 2011]
- the amino terminal region of the PIV5 hemagglutinin-neuraminidase protein determines the F protein specificity in promoting cell-cell fusion; Mammalian orthorubulavirus 5 [Tsurudome 2011]
- trans-sialidase 1 model structure complexed with the Sia derivative 3-fluoro-5-N-acetyl-9-benzamido-2,9-dideoxy-neuraminic acid; Trypanosoma congolense [Kim 2011]
- malfunction (mutations in the NEU1 gene are causative of sialidosis, a severe lysosomal storage disorder showing autosomal recessive mode of inheritance); Homo sapiens [Bonardi 2014a]
- malfunction (mutations of residues expected to interact directly with the sialic acid N5-acetyl (A160, M87, I105) and C7-C9 glycerol side-chain (E113, Y179, Y181) reduce enzymatic activity. Truncations at the N- or C-terminus of more than 10 residues abolish enzyme activity); Homo sapiens [Albohy 2010]
- malfunction (neuraminidase insertion mutant virus shows increased particles formation, in pseudotyped particles system, activity compared to the wild-type virus. Compared with the wild-type AH N1, from A/California/05/2009/H1N1, the wild-type 09N1 exhibits higher neuraminidase activity and releases more pseudoparticles. Deletion/insertion of the 09s60 segment does not alter this relationship. The infectivity of pseudoparticles harboring neuraminidase in combination with the hemagglutinin from HPAI H5N1 (AH H5) is decreased by insertion of 09s60 into AH N1 and is increased by deletion of 09s60 from 09N1, the mutation also alters the oligomeric structure, overview); influenza A virus [Wu 2010]
- malfunction (neuraminidase insertion mutant virus shows increased particles formation, in pseudotyped particles system, activity compared to the wild-type virus. Compared with the wild-type AH N1, the wild-type 09N1 exhibits higher neuraminidase activity and releases more pseudoparticles. Deletion/insertion of the 09s60 segment does not alter this relationship. The infectivity of pseudoparticles harboring neuraminidase in combination with the hemagglutinin from HPAI H5N1 (AH H5, from A/Hong Kong/156/97/H5N1) is decreased by insertion of 09s60 into AH N1 and is increased by deletion of 09s60 from 09N1, the mutation also alters the oligomeric structure, overview); influenza A virus [Wu 2010]
- malfunction (the absence of Neu1 results in the increased sialylation of the cell surface proteins, probably affecting multiple receptors for phagocytosis. Macrophages from the Neu1-deficient mice show increased sialylation and impaired phosphorylation of FcgammaRas well as markedly reduced phosphorylation of Syk kinase in response to treatment with immunoglobulin G-opsonized beads); Mus musculus [Seyrantepe 2010]
- metabolism (NEU3 regulates the detergent resistant membranes ganglioside content and is as a modulator of Akt phosphorylation); Homo sapiens [Bonardi 2014b]
- metabolism (NEU4 long is a downstream component of the PI3K/Akt signaling pathway required for retinoic acid-induced differentiation of neuroblastoma SK-N-BE cells); Homo sapiens [Bigi 2013]
- physiological function (attachment of Newcastle disease virus to the host cell is mediated by the haemagglutinin-neuraminidase, a multifunctional protein that has receptor recognition, neuraminidase and fusion promotion activities. Multiple regions of the haemagglutinin-neuraminidase protein globular head are important for fusion promotion, and wild-type levels of neuraminidase activity are not absolutely required for viral infection); Avian orthoavulavirus 1 [Estevez 2011]
- physiological function (exogenous neuraminidase from Arthrobacter ureafaciens mediates the diffusion and penetration of swine influenza virus in respiratory mucus); Paenarthrobacter ureafaciens [Yang 2014]
- physiological function (isoform NEU1 restrains the endothelial migratory response to wounding); Homo sapiens [Cross 2012]
- physiological function (isoform NEU3 is involved in the fine-tuning of sialic acid-containing glycans directly on the cell surface and plays relevant roles in important biological phenomena such as cell differentiation, molecular recognition, and cancer transformation); Homo sapiens [Paolini 2017]
- physiological function (neuraminidase enhances the initial steps of human T-cell leukemia virus type 1 replication); Paenarthrobacter ureafaciens [Tanaka 2010]
- physiological function (the NanA neuraminidase of Streptococcus pneumoniae is involved in biofilm formation); Streptococcus pneumoniae [Parker 2009]
- physiological function (the NanI and NanJ sialidases of Clostridium perfringens are not essential for virulence); Clostridium perfringens [Chiarezza 2009]
- physiological function (the enzyme contributes to the virulence of Treponema denticola. The enzyme protects Treponema denticola from serum killing by preventing the deposition of membrane attack complexes on the bacterial cell surface); Treponema denticola [Kurniyati 2013]
- physiological function (the enzyme is essential for hippocampal memory and synaptic plasticity. The enzyme down-regulates glutamate release from hippocampal neurons via Ca2+ signalling modulation); Rattus norvegicus [Minami 2018]
- physiological function (the enzyme plays a pivotal role in bacterial proliferation); Clostridium perfringens [Kim 2014]
- physiological function (the middle region of the HPIV2 F protein contains the site(s) that determines its specificity for the HPIV2 hemagglutinin-neuraminidase protein); Mammalian orthorubulavirus 5 [Tsurudome 2011]
- physiological function (the proline-rich region of NEU4 long can enhance cell proliferation and retinoic acid-induced neuronal differentiation and it is also involved in NEU4 interaction with Akt, as well as in substrate recognition, modifying directly or through the interaction with other protein(s) the enzyme specificity toward sialylated glycoprotein(s)); Homo sapiens [Bigi 2013]
- physiological function (trans-sialidase plays a key role in the recognition and invasion of host cells and in enabling the parasite to escape the human immune response); Trypanosoma cruzi [Carvalho 2010]
- physiological function (treatment of the cells with purified mouse Neu1 reduces surface sialylation and restores phagocytosis. Cell surface Neu1 activates the phagocytosis in macrophages and dendritic cells through desialylation of surface receptors, thus, contributing to their functional integrity); Mus musculus [Seyrantepe 2010]

References:
[Teufel 1989] Teufel, M.; Roggentin, P.; Schauer, R. Properties of sialidase isolated from Actinomyces viscosus DSM 43798 (1989), Biol. Chem. Hoppe-Seyler, 370, 435-443.
[Schauer 1989] Schauer, R.; Wember, M. Isolation and characterization of a sialidase from the starfish Asterias rubens (1989), Biol. Chem. Hoppe-Seyler, 370, 183-190.
[Harth 1987] Harth, G.; Haidaris, C.G.; So, M. Neuraminidase from Trypanosoma cruzi: Analysis of enhanced expression of the enzyme in infectious forms (1987), Proc. Natl. Acad. Sci. USA, 84, 8320-8324.
[Bouwstra 1987] Bouwstra, J.B.; Deyl, C.M.; Vliegenthart, J.F.G. Purification and kinetic properties of sialidase from Clostridium perfringens (1987), Biol. Chem. Hoppe-Seyler, 368, 269-275.
[Miyagi 1986] Miyagi, T.; Tsuiki, S. Purification and characterization of cytosolic sialidase from rat liver (1986), J. Biol. Chem., 260, 6710-6716.
[Miyagi 1984] Miyagi, T.; Tsuiki, S. Rat liver lysosomal sialidase: solubilization, substrate specificity and comparison with the cytosolic sialidase (1984), Eur. J. Biochem., 141, 75-81.
[Schauer 1984b] Schauer, R.; Wember, M.; Tschetsche, H. Isolation and characterization of an oligosaccharide- and glycoprotein-specific sialidase from human leucocytes (1984), Hoppe-Seyler's Z. Physiol. Chem., 365, 419-426.
[von Nicolai 1983] von Nicolai, H.; Hammann, R.; Werner, H.; Zilliken, F. Isolation and characterization of sialidase from Bacteroides fragilis (1983), FEMS Microbiol. Lett., 17, 217-220.
[Verheijen 1982] Verheijen, F.; Brossmer, R.; Galjaard, H. Purification of acid beta-galactosidase and acid neuraminidase from bovine testis: evidence for an enzyme complex (1982), Biochem. Biophys. Res. Commun., 108, 868-875.
[Vertiev 1981] Vertiev, Y.V.; Ezepchuk Y.V. Purification and characterization of some enzymatic properties of neuraminidase from Corynebacterium ulcerans (1981), Hoppe-Seyler's Z. Physiol. Chem., 362, 1339-1344.
[von Nicolai 1981] von Nicolai, H.; Esser, P.; Lauer, E. Partial purification of neuraminidase from Bifidobacterim lactentis (1981), Hoppe-Seyler's Z. Physiol. Chem., 362, 153-162.
[Wang 1978] Wang, P.; Tanenbaum, S.W.; Flashner, M. Purification and properties of Arthrobacter neurminidase (1978), Biochim. Biophys. Acta, 523, 170-180.
[Uchida 1977] Uchida, Y.; Tsukada, Y.; Sugimori, T. Distribution of neuraminidase in Arthrobacter and its purification by affinity chromatography (1977), J. Biochem., 82, 1425-1433.
[Srivastava 1977] Srivastava, P.N.; Abou-Issa, H. Purification and properties of rabbit spermatozoal acrosomal neuraminidase (1977), Biochem. J., 161, 193-200.
[Nees 1975] Nees, S.; Veh, R.W.; Schauer, R.; Ehrlich, K. Purification and characterization of neuraminidase from Clostridium perfringens (1975), Hoppe-Seyler's Z. Physiol. Chem., 356, 1027-1042.
[Stahl 1972] Stahl, W.L.; O'Tool, R.D. Pneumococcal neuraminidase: purification and properties (1972), Biochim. Biophys. Acta, 268, 480-487.
[Tanenbaum 1970] Tanenbaum, S.W.; Gulbinsky, J.; Katz, M.; Sun, S.C. Separation, purification and some properties of pneumococcal neuraminidase isoenzymes (1970), Biochim. Biophys. Acta, 198, 242-254.
[Gatt 1969] Gatt, S.; Leibovitz, Z. Neuraminidase from calf brain (1969), Methods Enzymol., 14, 149-152.
[Tuppy 1968] Tuppy, H.; Palese, P. Neuraminidase aus Schweinenieren (1968), Hoppe-Seyler's Z. Physiol. Chem., 349, 1169-1178.
[Cassidy 1966] Cassidy, J.T.; Jourdian, G.W.; Roseman, S. Sialidase from Clostridium perfringens (1966), Methods Enzymol., 8, 680-685.
[Chou 1994] Chou, M.Y.; Li, S.C.; Kiso, M.; Hasegawa, A.; Li, Y.T. Purification and characterization of sialidase L, a NeuAc alpha(2-3)Gal-specific sialidase (1994), J. Biol. Chem., 269, 18821-18826.
[Amino 1998] Amino, R.; Porto, R.M.; Chammas, R.; Egami, M.I.; Schenkman, S. Identification and characterization of a sialidase released by the salivary gland of the hematophagous insect Triatoma infestans (1998), J. Biol. Chem., 273, 24575-24582.
[Hoyer 1991] Hoyer, L.L.; Roggentin, P.; Schauer, R.; Vimr, E.R. Purification and properties of cloned Salmonella typhimurium LT2 sialidase with virus-typical kinetic preference for sialyl alpha2-3 linkages (1991), J. Biochem., 110, 462-467.
[Engstler 1992] Engstler, M.; Reuter, G.; Schauer, R. Purification and characterization of a novel sialidase found in procyclic culture forms of Trypanosoma brucei (1992), Mol. Biochem. Parasitol., 54, 21-30.
[Grobe 1998] Grobe, K.; Sartori, B.; Traving, C.; Schauer, R.; Roggentin, P. Enzymatic and molecular properties of the Clostridium tertium sialidase (1998), J. Biochem., 124, 1101-1110.
[Roggentin 1995] Roggentin, P.; Kleineidam, R.G.; Schauer, R. Diversity in the properties of two sialidase isoenzymes produced by Clostridium perfringens spp. (1995), Biol. Chem. Hoppe-Seyler, 376, 569-575.
[Kobayashi 2000] Kobayashi, T.; Ito, M.; Ikeda, K.; Tannaka, K.; Saito, M. Purification and characterization of a membrane-bound sialidase from pig liver (2000), J. Biochem., 127, 569-575.
[Tanaka 1992] Tanaka, H.; Ito, F.; Iwasaki, T. Purification and characterization of sialidase from Bacteroides fragilis SBT3182 (1992), Biochem. Biophys. Res. Commun., 189, 524-529.
[Byers 2000] Byers, H.L.; Tarelli, E.; Homer, K.A.; Beighton, D. Isolation and characterisation of sialidase from strain of Streptococcus oralis (2000), J. Med. Microbiol., 49, 235-244.
[Warner 1993] Warner, T.G.; Chang, J.; Ferrari, J.; Harris, R.; McNerney, T.; Bennett, G.; Burnier, J.; Sliwkowski, M.B. Isolation and properties of a soluble sialidase from the culture fluid of chinese hamster ovary cells (1993), Glycobiology, 3, 455-463.
[Heuermann 1991] Heuermann, D.; Roggentin, P.; Kleineidam, R.G.; Schauer, R. Purification and characterization of a sialidase from Clostridium chauvoei NC08596 (1991), Glycoconj. J., 8, 95-101.
[Wang 2004] Wang, P.; Zhang, J.; Bian, H.; Wu, P.; Kuvelkar, R.; Kung, T.T.; Crawley, Y.; Egan, R.W.; Billah, M.M. Induction of lysosomal and plasma membrane-bound sialidases in human T-cells via T-cell receptor (2004), Biochem. J., 380, 425-433.
[Burg 2001] Burg, M.; Muthing, J. Characterization of cytosolic sialidase from Chinese hamster ovary cells: part I: cloning and expression of soluble sialidase in Escherichia coli (2001), Carbohydr. Res., 330, 335-346.
[Iriyama 2000] Iriyama, N.; Takeuchi, N.; Shiraishi, T.; Izumi, K.; Sawada, M.T.; Takahashi, N.; Furuhata, K.; Ogura, H.; Uda, Y. Enzymatic properties of sialidase from the ovary of the starfish, Asterina pectinifera (2000), Comp. Biochem. Physiol. B, 126, 561-569.
[de Barros 2003] de Barros, J.F., Jr.; Sales Alviano, D.; da Silva, M.H.; Dutra Wigg, M.; Sales Alviano, C.; Schauer, R.; dos Santos Silva Couceiro, J.N. Characterization of sialidase from an influenza A (H3N2) virus strain: kinetic parameters and substrate specificity (2003), Intervirology, 46, 199-206.
[Mizan 2000] Mizan, S.; Henk, A.; Stallings, A.; Maier, M.; Lee, M.D. Cloning and characterization of sialidases with 2-6' and 2-3' sialyl lactose specificity from Pasteurella multocida (2000), J. Bacteriol., 182, 6874-6883.
[Johansson 2003] Johansson, B.E.; Brett, I.C. Variation in the divalent cation requirements of influenza A virus N2 neuraminidases (2003), J. Biochem., 134, 345-352.
[Ferreira 2004] Ferreira, L.; Munoz-Barroso, I.; Marcos, F.; Shnyrov, V.L.; Villar, E. Sialidase, receptor-binding and fusion-promotion activities of Newcastle disease virus haemagglutinin-neuraminidase glycoprotein: a mutational and kinetic study (2004), J. Gen. Virol., 85, 1981-1988.
[Wang 2001] Wang, Z.M.; Tong, L.L.; Grant, D.; Cihlar, T. Expression and characterization of soluble human parainfluenza virus type 1 hemagglutinin-neuraminidase glycoprotein (2001), J. Virol. Methods, 98, 53-61.
[Nok 2003a] Nok, A.J.; Rivera, W. Characterization of sialidase from Entamoaeba hystolitica and possible pathogenic role in amebiasis (2003), Parasitol. Res., 89, 302-307.
[Nok 2003b] Nok, A.J.; Nzelibe, H.C.; Yako, S.K. Trypanosoma evansi sialidase: surface localization, properties and hydrolysis of ghost red blood cells and brain cells-implications in trypanosomiasis (2003), Z. Naturforsch. C, 58, 594-601.
[Buratai 2006] Buratai, L.B.; Nok, A.J.; Ibrahim, S.; Umar, I.A.; Esievo, K.A. Characterization of sialidase from bloodstream forms of Trypanosoma vivax (2006), Cell Biochem. Funct., 24, 71-77.
[Abrashev 2005] Abrashev, I.; Dulguerova, G.; Dolashka-Angelova, P.; Voelter, W. Purification and characterization of a novel sialidase from a strain of Arthrobacter nicotianae (2005), J. Biochem., 137, 365-371.
[Yongkiettrakul 2009] Yongkiettrakul, S.; Boonyapakron, K.; Jongkaewwattana, A.; Wanitchang, A.; Leartsakulpanich, U.; Chitnumsub, P.; Eurwilaichitr, L.; Yuthavong, Y. Avian influenza A/H5N1 neuraminidase expressed in yeast with a functional head domain (2009), J. Virol. Methods, 156, 44-51.
[Carvalho 2010] Carvalho, I.; Andrade, P.; Campo, V.L.; Guedes, P.M.; Sesti-Costa, R.; Silva, J.S.; Schenkman, S.; Dedola, S.; Hill, L.; Rejzek, M.; Nepogodiev, S.A.; Field, R.A. Click chemistry synthesis of a library of 1,2,3-triazole-substituted galactose derivatives and their evaluation against Trypanosoma cruzi and its cell surface trans-sialidase (2010), Bioorg. Med. Chem., 18, 2412-2427.
[Parker 2009] Parker, D.; Soong, G.; Planet, P.; Brower, J.; Ratner, A.J.; Prince, A. The NanA neuraminidase of Streptococcus pneumoniae is involved in biofilm formation (2009), Infect. Immun., 77, 3722-3730.
[Chiarezza 2009] Chiarezza, M.; Lyras, D.; Pidot, S.J.; Flores-Diaz, M.; Awad, M.M.; Kennedy, C.L.; Cordner, L.M.; Phumoonna, T.; Poon, R.; Hughes, M.L.; Emmins, J.J.; Alape-Giron, A.; Rood, J.I. The NanI and NanJ sialidases of Clostridium perfringens are not essential for virulence (2009), Infect. Immun., 77, 4421-4428.
[Seyrantepe 2010] Seyrantepe, V.; Iannello, A.; Liang, F.; Kanshin, E.; Jayanth, P.; Samarani, S.; Szewczuk, M.R.; Ahmad, A.; Pshezhetsky, A.V. Regulation of phagocytosis in macrophages by neuraminidase 1 (2010), J. Biol. Chem., 285, 206-215.
[Tanaka 2010] Tanaka, M.; Sun, B.; Tezuka, K.; Fujisawa, J.; Tanaka, Y.; Hoshino, H.; Miwa, M. Neuraminidase enhances the initial steps of human T-cell leukemia virus type 1 replication (2010), Microbes Infect., 12, 119-125.
[Kim 2011] Kim, S.; Oh, D.B.; Kang, H.A.; Kwon, O. Features and applications of bacterial sialidases (2011), Appl. Microbiol. Biotechnol., 91, 1-15.
[Albohy 2010] Albohy, A.; Li, M.D.; Zheng, R.B.; Zou, C.; Cairo, C.W. Insight into substrate recognition and catalysis by the human neuraminidase 3 (NEU3) through molecular modeling and site-directed mutagenesis (2010), Glycobiology, 20, 1127-1138.
[Warwas 2010] Warwas, M.L.; Yeung, J.H.; Indurugalla, D.; Mooers, A.O.; Bennet, A.J.; Moore, M.M. Cloning and characterization of a sialidase from the filamentous fungus, Aspergillus fumigatus (2010), Glycoconj. J., 27, 533-548.
[Estevez 2011] Estevez, C.; King, D.J.; Luo, M.; Yu, Q. A single amino acid substitution in the haemagglutinin-neuraminidase protein of Newcastle disease virus results in increased fusion promotion and decreased neuraminidase activities without changes in virus pathotype (2011), J. Gen. Virol., 92, 544-551.
[Tsurudome 2011] Tsurudome, M.; Ito, M.; Nishio, M.; Nakahashi, M.; Kawano, M.; Komada, H.; Nosaka, T.; Ito, Y. Identification of domains on the fusion (F) protein trimer that influence the hemagglutinin-neuraminidase specificity of the of protein in mediating cell-cell fusion (2011), J. Virol., 85, 3153-3161.
[Yang 2011] Yang, Y.; Chang, S.; Gong, X.; Wu, J.; Liu, B. Expression, purification and characterization of low-glycosylation influenza neuraminidase in alpha-1,6-mannosyltransferase defective Pichia pastoris (2011), Mol. Biol. Rep., 39, 857-864.
[Wu 2010] Wu, J.; Zhang, F.; Wang, M.; Xu, C.; Song, J.; Zhou, J.; Lin, X.; Zhang, Y.; Wu, X.; Tan, W.; Lu, J.; Zhao, H.; Gao, J.; Zhao, P.; Lu, J.; Wang, Y. Characterization of neuraminidases from the highly pathogenic avian H5N1 and 2009 pandemic H1N1 influenza A viruses (2010), PLoS ONE, 5, e15825.
[Yeung 2013] Yeung, J.H.; Telford, J.C.; Shidmoossavee, F.S.; Bennet, A.J.; Taylor, G.L.; Moore, M.M. Kinetic and structural evaluation of selected active site mutants of the Aspergillus fumigatus KDNase (sialidase) (2013), Biochemistry, 52, 9177-9186.
[Park 2013] Park, K.H.; Kim, M.G.; Ahn, H.J.; Lee, D.H.; Kim, J.H.; Kim, Y.W.; Woo, E.J. Structural and biochemical characterization of the broad substrate specificity of Bacteroides thetaiotaomicron commensal sialidase (2013), Biochim. Biophys. Acta, 1834, 1510-1519.
[Kim 2014] Kim, J.H.; Ryu, Y.B.; Lee, W.S.; Kim, Y.H. Neuraminidase inhibitory activities of quaternary isoquinoline alkaloids from Corydalis turtschaninovii rhizome (2014), Bioorg. Med. Chem., 22, 6047-6052.
[Bigi 2013] Bigi, A.; Tringali, C.; Forcella, M.; Mozzi, A.; Venerando, B.; Monti, E.; Fusi, P. A proline-rich loop mediates specific functions of human sialidase NEU4 in SK-N-BE neuronal differentiation (2013), Glycobiology, 23, 1499-1509.
[Cross 2012] Cross, A.S.; Hyun, S.W.; Miranda-Ribera, A.; Feng, C.; Liu, A.; Nguyen, C.; Zhang, L.; Luzina, I.G.; Atamas, S.P.; Twaddell, W.S.; Guang, W.; Lillehoj, E.P.; Puche, A.C.; Huang, W.; Wang, L.X.; Passaniti, A.; Goldblum, S.E. NEU1 and NEU3 sialidase activity expressed in human lung microvascular endothelia: NEU1 restrains endothelial cell migration, whereas NEU3 does not (2012), J. Biol. Chem., 287, 15966-15980.
[Kurniyati 2013] Kurniyati, K.; Zhang, W.; Zhang, K.; Li, C. A surface-exposed neuraminidase affects complement resistance and virulence of the oral spirochaete Treponema denticola (2013), Mol. Microbiol., 89, 842-856.
[Bonardi 2014a] Bonardi, D.; Ravasio, V.; Borsani, G.; dAzzo, A.; Bresciani, R.; Monti, E.; Giacopuzzi, E. In silico identification of new putative pathogenic variants in the NEU1 sialidase gene affecting enzyme function and subcellular localization (2014), PLoS ONE, 9, e104229.
[Yang 2014] Yang, X.; Steukers, L.; Forier, K.; Xiong, R.; Braeckmans, K.; Van Reeth, K.; Nauwynck, H. A beneficiary role for neuraminidase in influenza virus penetration through the respiratory mucus (2014), PLoS ONE, 9, e110026.
[Bonardi 2014b] Bonardi, D.; Papini, N.; Pasini, M.; Dileo, L.; Orizio, F.; Monti, E.; Caimi, L.; Venerando, B.; Bresciani, R. Sialidase NEU3 dynamically associates to different membrane domains specifically modifying their ganglioside pattern and triggering Akt phosphorylation (2014), PLoS ONE, 9, e99405.
[Guo 2018] Guo, L.; Chen, X.; Xu, L.; Xiao, M.; Lu, L. Enzymatic synthesis of 6-sialyllactose, a dominant sialylated human milk oligosaccharide, by a novel exo-alpha-sialidase from Bacteroides fragilis NCTC9343 (2018), Appl. Environ. Microbiol., 84, e00071-18 .
[Paolini 2017] Paolini, L.; Orizio, F.; Busatto, S.; Radeghieri, A.; Bresciani, R.; Bergese, P.; Monti, E. Exosomes secreted by hela cells shuttle on their surface the plasma membrane-associated sialidase NEU3 (2017), Biochemistry, 56, 6401-6408 .
[Ashida 2018] Ashida, H.; Tanigawa, K.; Kiyohara, M.; Katoh, T.; Katayama, T.; Yamamoto, K. Bifunctional properties and characterization of a novel sialidase with esterase activity from Bifidobacterium bifidum (2018), Biosci. Biotechnol. Biochem., 82, 2030-2039 .
[Minami 2018] Minami, A.; Ishii, A.; Shimba, S.; Kano, T.; Fujioka, E.; Sai, S.; Oshio, N.; Ishibashi, S.; Takahashi, T.; Kurebayashi, Y.; Kanazawa, H.; Yuki, N.; Otsubo, T.; Ikeda, K.; Suzuki, T. Down-regulation of glutamate release from hippocampal neurons by sialidase (2018), J. Biochem., 163, 273-280 .
[Prevato 2015] Prevato, M.; Ferlenghi, I.; Bonci, A.; Uematsu, Y.; Anselmi, G.; Giusti, F.; Bertholet, S.; Legay, F.; Telford, J.L.; Settembre, E.C.; Maione, D.; Cozzi, R. Expression and characterization of recombinant, tetrameric and enzymatically active influenza neuraminidase for the setup of an enzyme-linked lectin-based assay (2015), PLoS ONE, 10, e0135474 .
[Pokorna 2018] Pokorna, J.; Pachl, P.; Karlukova, E.; Hejdanek, J.; Rezacova, P.; Machara, A.; Hudlicky, J.; Konvalinka, J.; Kozisek, M. Kinetic, Thermodynamic, and structural analysis of drug resistance mutations in neuraminidase from the 2009 pandemic Influenza virus (2018), Viruses, 10, E339 .